Pathway figure: Targeting Mnks for Cancer Therapy
Paper: Targeting Mnks for Cancer Therapy. Jinqiang Hou, et al. Oncotarget. 2012 Feb;3(2):118-131. PMC3326643, F2
Candidate Homo sapiens genes, from OCR of the figure and alias matching: PTEN, NF1, PDK1, TSC2, TSC1, RHEB, IRS1, EIF4E, ELF3, EIF4B, PDCD4
Candidate Mus musculus genes, from OCR of the figure and alias matching: Pten, Nf1, ras, Pdk1, Tsc2, Tsc1, Rheb, Irs1, Eif4e, Elf3, Eif4b, Pdcd4

Caption: The Ras/Raf/ERK pathway culminates in the activation of the Mnks (especially Mnk1a). Mnk1a can also be activated by p38 MAPK downstream of cytokines or stressful stimuli. Mnk binds to eIF4G and phosphorylates eIF4E within the eIF4F complex. The functional consequences of phosphorylation of eIF4E are unclear but are believed to favour the translation of certain mRNAs. Stimulation of PI3K, e.g., by growth factors, initiates a cascade of events: PDK1 activates AKT which phosphorylates TSC2, thereby inactivating the TSC1/TSC2 complex. Rheb, the small G protein, is no longer inhibited by the GAP (GTPase-activating protein) activity of TSC2 and the resulting Rheb-GTP activates mTORC1 via unknown mechanisms. mTORC1 promotes the activation of the translational activator S6K and the hierarchical phosphorylation of 4E-BP. Hyperphosphorylated 4E-BP is released from eIF4E, thereby allowing eIF4E to bind to eIF4G. Activated S6K phosphorylates eIF4B and PDCD4, effects which promote the helicase activity of eIF4A. The dashed lines indicate possible links.
